Drug group: Rolitetracycline
KEGG drug group DG00515

Class:
  Antibacterial
  DG01197  Tetracycline antibiotic

Members:
  D02282  Rolitetracycline (JAN/USAN/INN)
  D01486  Rolitetracycline nitrate (JAN/USAN)

Comment:
  ATC code: J01AA09
